ANKH protein (gene ANKH, UniProt A8E659, BMDBP01360)

Organism: Bos taurus
Type: enzyme
General function: Involved in inorganic diphosphate transmembrane transpo

Associated metabolites:
Phosphate